Heme O biosynthesis in Bacillus subtilis (strain 168)

Class: Porphyrin-containing compound metabolism

Sub-pathway: heme O from protoheme
Step 1 of 1: Protoheme IX farnesyltransferase 1, gene ctaB1 (BSU12080), UniProt O31652, EC 2.5.1.141
  heme b + (2E,6E)-farnesyl diphosphate + H2O = Fe(II)-heme o + diphosphate [RHEA:28070]
  Location: Cell membrane; Multi-pass membrane protein
  Function: Converts heme B (protoheme IX) to heme O by substitution of the vinyl group on carbon 2 of heme B porphyrin ring with a hydroxyethyl farnesyl side group.
Step 1 of 1: Protoheme IX farnesyltransferase 2, gene ctaB2 (BSU14880), UniProt P24009, EC 2.5.1.141
  heme b + (2E,6E)-farnesyl diphosphate + H2O = Fe(II)-heme o + diphosphate [RHEA:28070] PMID:19204012
  Location: Cell membrane; Multi-pass membrane protein
